(9Z,12Z,15Z)-octadecatrienoyl-CoA + AH2 + O2 = (6Z,9Z,12Z,15Z)-octadecatetraenoyl-CoA + A + 2 H2O
Rhea reaction RHEA:36895

Left side:
- (9Z,12Z,15Z)-octadecatrienoyl-CoA [α-linolenoyl-CoA(4−)]: CHEBI:74034; formula C39H60N7O17P3S, charge -4; SMILES CC/C=C\C/C=C\C/C=C\CCCCCCCC(=O)SCCNC(=O)CCNC(=O)[C@H](O)C(C)(C)COP(=O)([O-])OP(=O)([O-])OC[C@H]1O[C@@H](n2cnc3c(N)ncnc32)[C@H](O)[C@@H]1OP(=O)([O-])[O-]
- AH2 [hydrogen donor]: CHEBI:17499; formula H2R, charge 0; SMILES [H]*[H]
- O2 [dioxygen]: CHEBI:15379; formula O2, charge 0; SMILES O=O
Right side:
- (6Z,9Z,12Z,15Z)-octadecatetraenoyl-CoA [(6Z,9Z,12Z,15Z)-octadecatetraenoyl-CoA(4−)]: CHEBI:71489; formula C39H58N7O17P3S, charge -4; SMILES CC/C=C\C/C=C\C/C=C\C/C=C\CCCCC(=O)SCCNC(=O)CCNC(=O)[C@H](O)C(C)(C)COP(=O)([O-])OP(=O)([O-])OC[C@H]1O[C@@H](n2cnc3c(N)ncnc32)[C@H](O)[C@@H]1OP(=O)([O-])[O-]
- A [hydrogen acceptor]: CHEBI:13193; formula R, charge 0; SMILES *
- 2 x H2O [water]: CHEBI:15377; formula H2O, charge 0; SMILES O
Reaction SMILES (left to right): CC/C=C\C/C=C\C/C=C\CCCCCCCC(=O)SCCNC(=O)CCNC(=O)[C@H](O)C(C)(C)COP(=O)([O-])OP(=O)([O-])OC[C@H]1O[C@@H](N2C=NC3=C2N=CN=C3N)[C@H](O)[C@@H]1OP(=O)([O-])[O-].[H]*[H].O=O>>CC/C=C\C/C=C\C/C=C\C/C=C\CCCCC(=O)SCCNC(=O)CCNC(=O)[C@H](O)C(C)(C)COP(=O)([O-])OP(=O)([O-])OC[C@H]1O[C@@H](N2C=NC3=C2N=CN=C3N)[C@H](O)[C@@H]1OP(=O)([O-])[O-].*.[H]O[H].[H]O[H]
Status: approved, chemically balanced.
General form of 1 reaction(s):
- (9Z,12Z,15Z)-octadecatrienoyl-CoA + 2 Fe(II)-[cytochrome b5] + O2 + 2 H(+) = (6Z,9Z,12Z,15Z)-octadecatetraenoyl-CoA + 2 Fe(III)-[cytochrome b5] + 2 H2O (RHEA:47144)

Literature: PMID:22216341, PMID:11988075, PMID:24070791
